EFEMP1: pathway-derived functional interactions
Reactome functional interaction network. Organism: Homo sapiens.

- EFEMP1 is acted on by [expression control] EP300, SP1.
- EFEMP1 is functionally linked, without direction, to [same complex, shared input] MFAP2, MFAP3, MFAP4, MFAP5, VTN.